Curated chemical-gene interactions, Comparative Toxicogenomics Database
Organism: Mus musculus

The compound results in increased expression of protein:
- Hmox1 (PMID 30031050)

Interactions in context:
- DNM1L protein affects the reaction [the compound results in increased expression of HMOX1 protein] (PMID 30031050)

Effects on cell and tissue processes:
- the compound results in decreased mitochondrion organization, in Embryo, Mammalian, Fibroblasts (PMID 30031050)

Compound: 5-(4-bromobenzylidene)-alpha-isopropyl-4-oxo-2-thioxo-3-thazolidineacetic acid (MeSH C503945)
